# hypothetical protein (PA3613)

Organism: Pseudomonas aeruginosa PAO1
Location: Cytoplasmic
General function: carbohydrate metabolic process
Specific function: aldehyde-lyase activity